Vinyl Chloride
Homo sapiens, Comparative Toxicogenomics Database, MeSH D014752

Vinyl Chloride results in increased mutagenesis of gene:
- KRAS (PMID 10629081)
- TP53 (PMID 12010862)

Vinyl Chloride results in increased activity of protein:
- CYP2E1 (PMID 17710613)

Vinyl Chloride metabolite results in increased activity of protein:
- TOP2A (PMID 15751973)

Vinyl Chloride results in decreased expression of mRNA:
- TP53 (PMID 22076037)

Vinyl Chloride results in increased expression of protein:
- TP53 (PMID 12670519)

Vinyl Chloride results in increased expression of protein mutant form:
- TP53 (PMID 16474264)

Interactions in context:
- ADH1B gene polymorphism results in increased susceptibility to Vinyl Chloride (PMID 16270392)
- ALDH2 gene SNP results in increased susceptibility to Vinyl Chloride (PMID 20100738)
- CDKN2A polymorphism affects the susceptibility to Vinyl Chloride (PMID 24464562)
- CYP2E1 gene polymorphism affects the susceptibility to Vinyl Chloride (PMID 20134343)
- CYP2E1 gene polymorphism promotes the reaction [Vinyl Chloride affects the mutagenesis of KRAS gene] (PMID 12705718)
- CYP2E1 gene polymorphism promotes the reaction [Vinyl Chloride affects the mutagenesis of TP53 gene] (PMID 12705718)
- CYP2E1 gene polymorphism promotes the reaction [Vinyl Chloride results in increased mutagenesis of KRAS gene] (PMID 17384900)
- CYP2E1 gene polymorphism promotes the reaction [Vinyl Chloride results in increased mutagenesis of TP53 gene] (PMID 12010862, 17384900)
- CYP2E1 gene polymorphism results in increased susceptibility to Vinyl Chloride (PMID 16270392)
- CYP2E1 gene SNP results in increased susceptibility to Vinyl Chloride (PMID 18420361, 20100738)
- CYP2E1 protein affects the metabolism of Vinyl Chloride (PMID 17710613)
- CYP2E1 protein results in increased metabolism of Vinyl Chloride (PMID 18350910)
- CYP2E1 protein results in increased oxidation of Vinyl Chloride (PMID 1664256)
- ERCC2 gene SNP results in increased susceptibility to Vinyl Chloride (PMID 18420361)
- ERCC4 5' UTR SNP affects the susceptibility to Vinyl Chloride (PMID 21216194)
- GADD45A polymorphism affects the susceptibility to Vinyl Chloride (PMID 24464562)
- GSTM1 gene polymorphism affects the reaction [XRCC1 gene polymorphism affects the reaction [Vinyl Chloride affects the mutagenesis of TP53 gene]] (PMID 16097394)
- [GSTM1 gene polymorphism co-treated with GSTT1 gene polymorphism] results in increased susceptibility to Vinyl Chloride (PMID 16977343)
- GSTP1 gene polymorphism affects the susceptibility to Vinyl Chloride (PMID 20134343)
- GSTP1 gene SNP results in increased susceptibility to Vinyl Chloride (PMID 20100738)
- GSTT1 gene polymorphism affects the reaction [XRCC1 gene polymorphism affects the reaction [Vinyl Chloride affects the mutagenesis of TP53 gene]] (PMID 16097394)
- GSTT1 gene polymorphism results in increased susceptibility to Vinyl Chloride (PMID 16270392)
- XRCC1 gene polymorphism promotes the reaction [Vinyl Chloride results in increased mutagenesis of KRAS gene] (PMID 16881598)
- MDM2 polymorphism affects the susceptibility to Vinyl Chloride (PMID 24464562)
- TP53 gene SNP results in increased susceptibility to Vinyl Chloride (PMID 18226366)
- TP53 polymorphism affects the susceptibility to Vinyl Chloride (PMID 24464562)
- XRCC1 gene polymorphism affects the reaction [Vinyl Chloride affects the mutagenesis of TP53 gene] (PMID 16097394)
- XRCC1 gene polymorphism promotes the reaction [Vinyl Chloride affects the mutagenesis of TP53 gene] (PMID 14602524)
- XRCC1 gene polymorphism promotes the reaction [Vinyl Chloride results in increased mutagenesis of TP53 gene] (PMID 12010862, 16881598)
- XPA gene polymorphism affects the susceptibility to Vinyl Chloride (PMID 21216194)
- XPC gene polymorphism affects the susceptibility to Vinyl Chloride (PMID 21216194)
- XRCC1 gene SNP results in increased susceptibility to Vinyl Chloride (PMID 17555083, 18420361, 20100738)
- XRCC2 gene polymorphism affects the susceptibility to Vinyl Chloride (PMID 16217922)

Effects on cell and tissue processes:
- Vinyl Chloride metabolite promotes the reaction [TNF protein results in increased positive regulation of cell death], in Hep G2 Cells (PMID 26962056)
- Vinyl Chloride metabolite affects regulation of mitochondrial membrane potential, in Hep G2 Cells (PMID 26962056)
